Relations of Homo sapiens NIFK-AS1 in Comparative Toxicogenomics Database, through Pathway Commons
This database curates links between chemicals and genes. Its gene-to-gene pairs are inferred by rule, often only because both genes are linked to the same chemical, so the cited papers may not show a direct effect.

NIFK-AS1 has its expression controlled by NOG [PMID 27188386].
NIFK-AS1 is affected by 17beta-estradiol [PMID 31614463]; belinostat [PMID 26272509, 27188386]; dorsomorphin [PMID 27188386]; entinostat [PMID 26272509, 27188386]; methylmercury chloride [PMID 28001369]; panobinostat [PMID 26272509, 27188386]; phenylmercury acetate [PMID 26272509, 27188386]; valproic acid [PMID 25979313, 26272509, 27188386, 28001369, 29154799].